Fenthion
Bos taurus, Comparative Toxicogenomics Database, MeSH D005284

Effects on cell and tissue processes:
- Fenthion results in decreased cholinesterase activity, in Blood (PMID 94259)
